PDE11A (Homo sapiens): relations recorded in HumanCyc
The pairs below are inferred automatically from reactions and complexes. Any citations are for those, not for the pair itself.

PDE11A catalyses a step that follows the step catalysed by GUCY1A1 [PMID 1352257, 1356371, 7601467, 7761400, 7777544, 7954658 and 31 more]; GUCY1A2 [PMID 1352257, 1356371, 7601467, 7761400, 7777544, 7954658 and 31 more]; GUCY1B1 [PMID 1352257, 1356371, 7601467, 7761400, 7777544, 7954658 and 31 more]; GUCY1B2 [PMID 1352257, 1356371, 7601467, 7761400, 7777544, 7954658 and 31 more]; GUCY2C [PMID 1352257, 7601467, 7761400, 7777544, 7954658, 8786098 and 24 more]; GUCY2D [PMID 1352257, 1356371, 7601467, 7761400, 7777544, 7954658 and 31 more]; GUCY2F [PMID 1352257, 1356371, 7601467, 7761400, 7777544, 7954658 and 31 more]; NPR1 [PMID 1352257, 7601467, 7761400, 7777544, 7954658, 8786098 and 24 more]; NPR2.
PDE11A catalyses a step that precedes the step catalysed by GUK1 [PMID 8663313, 8786098, 8884271, 9210593, 9419816, 9624146 and 11 more]; NT5C2 [PMID 8450671, 8786098, 8884271, 9210593, 9419816, 9624146 and 21 more].
PDE11A controls consumption of 3',5'-cyclic GMP(1-) [PMID 8786098, 8884271, 9210593, 9419816, 9624146, 9716380 and 10 more].
PDE11A controls production of guanosine 5'-monophosphate(2-) [PMID 8557689, 8786098, 8884271, 9210593, 9419816, 9624146 and 12 more]; mononucleotide.